Organism: Homo sapiens
Source: iPTMnet

Substrates (phosphorylation sites) (1):
- STAT3 (signal transducer and activator of transcription 3): Y705 (SIGNOR); PMID 12637586

Enzyme: RET/PTC2
